# The Cytochrome c:Urate Oxidoreductase (PuuD) Family (TC 9.B.43)

Transporter Classification Database family. Class 9: Incompletely Characterized Transport Systems; subclass 9.B: Putative transport proteins.

In living organisms, the conversion of urate into allantoin requires three consecutive enzymes. The pathway was lost in hominid, predisposing humans to hyperuricemia and gout. Among other species, the genomic distribution of the two last enzymes of the pathway is wider than that of urate oxidase (Uox), suggesting the presence of unknown genes encoding Uox. Doniselli et al. 2015 combined gene network analysis with association rule learning to identify the missing urate oxidase. In contrast with the known soluble Uox, the identified gene (puuD) encodes a membrane protein with a C-terminal cytochrome c. The 8-helix transmembrane domain corresponds to DUF989, a family without similarity to known proteins. Gene deletion in Agrobacterium fabrum abolished urate degradation capacity; the phenotype was fully restored by complementation with a cytosolic Uox from zebrafish. Consistent with H2O2 production by zfUox, urate oxidation in the complemented strain caused a four-fold increase of catalase. No increase was observed in the wild-type, suggesting that urate oxidation by PuuD proceeds through cytochrome c-mediated electron transfer. These findings identified a missing link in purine catabolism and assigned a biochemical activity to a domain of unknown function (DUF989) (Doniselli et al. 2015).